T-box(Ala) regulon
Clostridium cellulolyticum H10, RegPrecise 3

Biological process: Amino acid metabolism
Effector: Ala-tRNA
Regulator family: RF00230
Regulog: T-box(Ala) - Clostridiaceae
Regulator type: RNA regulatory element
Size: 3 genes in 2 operons
Method: comparative genomics reconstruction; positions are relative to the first gene's start codon

Regulated operons:
Operon alaR-alaT
  Element: TAAAAATGCTGTGAA... at -332 (score 99.8)
  alaR (Ccel_2209): Transcriptional regulator, AsnC family
  alaT (Ccel_2208): aminotransferase, class I/II
Operon alaS
  Element: AAGAATGGCAATGAA... at -289 (score 117.3)
  alaS (Ccel_2096): Alanyl-tRNA synthetase (EC 6.1.1.7)
